MNXR120691: reaction in the MetaNetX namespace

Reaction: a holo-[L-tryptophyl-carrier protein] + (S)-beta-hydroxy-L-tryptophan + H(+) = an (S)-beta-hydroxy-L-tryptophyl-[L-tryptophyl-carrier protein] + H2O
Mass and charge balanced.
Compounds:
- a holo-[L-tryptophyl-carrier protein] (MNXM1089767; metacycM:Holo-Tryptophyl-Carrier-Proteins), C14H25N3O8PS*2, charge -1, SMILES [*]N[C@@H](COP(=O)([O-])OCC(C)(C)[C@@H](O)C(=O)NCCC(=O)NCCS)C([*])=O
- (S)-beta-hydroxy-L-tryptophan (MNXM1100733; metacycM:CPD-18538), C11H12N2O3, charge 0, SMILES [NH3+][C@H](C(=O)[O-])[C@@H](O)C1=CNC2=C1C=CC=C2
- H(+) (MNXM1; mnx:PROTON), H, charge 1, SMILES [H+]
- an (S)-beta-hydroxy-L-tryptophyl-[L-tryptophyl-carrier protein] (MNXM164524; metacycM:Beta-hydroxy-Trp-Tryptophanyl-CP), C25H36N5O10PS*2, charge 0, SMILES [*]N[C@@H](COP(=O)([O-])OCC(C)(C)[C@@H](O)C(=O)NCCC(=O)NCCSC(=O)[C@@H]([NH3+])[C@@H](O)C1=CNC2=C1C=CC=C2)C([*])=O
- H2O (WATER; mnx:WATER), H2O, charge 0, SMILES [H]O[H]
EC numbers: 3.1.2

The same reaction in each source database:
- MetaCyc RXN-17148: an (S)-beta-hydroxy-L-tryptophyl-[L-tryptophyl-carrier protein] + H2O => (S)-beta-hydroxy-L-tryptophan + a holo-[L-tryptophyl-carrier protein] + H+
